A drug group

Class
Cardiovascular agent
DG01703  Cardiotonic
DG01702  Phenethylamine cardiotonic
DG01456  Adrenergic receptor agonist
Respiratory system agent
DG03282  Ephedrine-containing preparation

Name of this drug group: Ephedrine
KEGG drug group DG00227

Members
D00124  Ephedrine (USP)
D01386  Ephedrine hydrochloride (JP18/USP)  <JP/US>
D04018  Ephedrine sulfate (USP)  <US>

Comment
ATC code: C01CA26 R01AA03 R01AB05 R03CA02 S01FB02
